SDHA: innate immunity interactions
Curated in InnateDB. Organism: Homo sapiens.

ADRB2 interacts with SDHA (physical association). coimmunoprecipitation, epithelial cell, embryonic kidney cell line, PMID 23798571